MRTFA (megakaryoblastic leukemia (translocation) 1)
Signalling relations curated in SPIKE. Organism: Homo sapiens.

Interacts with: MRTFB (Y2H) [PMID 17145710]; SRF (Y2H) [PMID 17145710]